Ubiquitin E3 ligase (ASB1, TCEB1, TCEB2, CUL5, RNF7)

Organism: Homo sapiens

Subunits
Ankyrin repeat and SOCS box protein 1 (ASB1, UniProt Q9Y576). May play a role in testis development (By similarity). Probable substrate-recognition component of a SCF-like ECS (Elongin-Cullin-SOCS-box protein) E3 ligase complex which mediates the ubiquitination and subsequent proteasomal degradation of target proteins.
Cullin-5 (CUL5, UniProt Q93034). Core component of multiple SCF-like ECS (Elongin-Cullin 2/5-SOCS-box protein) E3 ubiquitin-protein ligase complexes, which mediate the ubiquitination and subsequent proteasomal degradation of target proteins. As a scaffold protein may contribute to catalysis through positioning of the substrate and the ubiquitin- conjugating enzyme. The functional specificity of the E3 ubiquitin-protein ligase complex depends on the variable substrate recognition component. ECS(SOCS1) seems to direct ubiquitination of JAk2. Seems to be involved poteosomal degradation of p53/TP53 stimulated by adenovirus E1B-55 kDa protein. May form a cell surface vasopressin receptor
RING-box protein 2 (RNF7, UniProt Q9UBF6). Probable component of the SCF (SKP1-CUL1-F-box protein) E3 ubiquitin ligase complex which mediates the ubiquitination and subsequent proteasomal degradation of target proteins involved in cell cycle progression, signal transduction and transcription. Through the RING-type zinc finger, seems to recruit the E2 ubiquitination enzyme to the complex and brings it into close proximity to the substrate. Promotes the neddylation of CUL5 via its interaction with UBE2F. May play a role in protecting cells from apoptosis induced by redox agents.
Transcription elongation factor B polypeptide 1 (TCEB1, UniProt Q15369). SIII, also known as elongin, is a general transcription elongation factor that increases the RNA polymerase II transcription elongation past template-encoded arresting sites. Subunit A is transcriptionally active and its transcription activity is strongly enhanced by binding to the dimeric complex of the SIII regulatory subunits B and C (elongin BC complex).
Transcription elongation factor B polypeptide 2 (TCEB2, UniProt Q15370). SIII, also known as elongin, is a general transcription elongation factor that increases the RNA polymerase II transcription elongation past template-encoded arresting sites. Subunit A is transcriptionally active and its transcription activity is strongly enhanced by binding to the dimeric complex of the SIII regulatory subunits B and C (elongin BC complex).